Pathway figure: Th17 in non-atopic asthma
Paper: Variants in the IL17 pathway genes are associated with atopic asthma and atopy makers in a South American population. Milca de J. Silva, et al. Allergy Asthma Clin Immunol. 2019;15:28. PMC6489266, F1
Automatic matches of the figure's words to Homo sapiens gene names (unchecked): IL17A, IL17F, IL17RA, IL17RC, NFKB1, IL6, IL37, IL23A, TGFB1, TGFB2, TGFB3

Caption: The role of Th17 in non-atopic asthma. In response to allergens and pollutants, epithelial cells produce cytokines that stimulate dendritic cells (DC) priming T CD4+ cells to a pro-inflammatory phenotype by the activation of RORyt transcription factor leading to the differentiation of naïve T CD4+ cells into Th17 effector cells. These cells secrete IL-17A and IL-17F, which act as heterodimers in the IL-17RA and IL-17RC receptors in the epithelial cells surface. Thus, this interaction actives the NFkB that start nuclear transcription of cytokines (IL-6 and IL-8). Also, IL-8/CXCL8 induces neutrophil chemotaxis
